ZNF124 (Homo sapiens): relations recorded in Comparative Toxicogenomics Database
This database curates links between chemicals and genes. Its gene-to-gene pairs are inferred by rule, often only because both genes are linked to the same chemical, so the cited papers may not show a direct effect.

ZNF124 has its expression controlled by INS [PMID 28628672]; NOG [PMID 27188386].
ZNF124 is affected by 3-isobutyl-1-methyl-7H-xanthine [PMID 28628672]; CGP 52608 [PMID 28238834]; Gold [PMID 25523186]; N(alpha)-methyl-L-tryptophan [PMID 31054353]; Resveratrol [PMID 23557933]; Zinc deficiency [PMID 18593933]; all-trans-retinoic acid [PMID 33167477]; benzo[a]pyrene [PMID 27901495]; benzo[a]pyrene diol epoxide I [PMID 20018196]; bisphenol A [PMID 27685785]; bisphenol F [PMID 28628672]; cadmium atom [PMID 35301059]; coumestrol [PMID 19167446]; cyclosporin A [PMID 25562108, 27989131]; dexamethasone [PMID 28628672]; diazinon [PMID 22964155]; dorsomorphin [PMID 27188386]; formaldehyde [PMID 23649840]; indometacin [PMID 28628672]; paracetamol [PMID 29067470]; sunitinib [PMID 31533062]; trichostatin A [PMID 26272509, 27188386]; tunicamycin [PMID 22378314]; valproic acid [PMID 28001369].
ZNF124 is in a complex with RORA.